Sodium Azide
Bos taurus, Comparative Toxicogenomics Database, MeSH D019810

Interactions in context:
- Sodium Azide inhibits the reaction [[[LPO protein co-treated with Hydrogen Peroxide] results in increased oxidation of Acrylonitrile] which results in increased chemical synthesis of Cyanides] (PMID 19825401)
- Sodium Azide inhibits the reaction [[LPO protein co-treated with Hydrogen Peroxide] results in increased oxidation of Albuterol] (PMID 19462961)
- Sodium Azide inhibits the reaction [[LPO protein co-treated with Hydrogen Peroxide] results in increased oxidation of Fenoterol] (PMID 19462961)
